Causal activity model. Organism: Danio rerio.

1. activity of fn1a [PMID 39240899]
   is causally upstream of or within, positive effect (+) pronephric nephron tubule morphogenesis [PMID 39240899]
2. activity of hand2 [PMID 39240899]
   is causally upstream of or within pronephric nephron tubule morphogenesis [PMID 39240899]
3. activity of fn1a [PMID 39240899]
   is causally upstream of or within proximal tubule morphogenesis [PMID 39240899]
4. activity of hand2 [PMID 39240899]
   is causally upstream of or within proximal tubule morphogenesis [PMID 39240899]

Gene products: fn1a, hand2

Model: Pronephric nephron tubule morphogenesis enabled by fn1a and hand2 Drer